Schematic view of endoplasmic reticulum (ER) stress signaling pathway explained
The effects of MOTILIPERM on cisplatin induced testicular toxicity in Sprague–Dawley rats. Kiran Kumar Soni, et al. Cancer Cell Int. 2015;15:121. PMC4683964, F8

Schematic view of endoplasmic reticulum (ER) stress signaling pathway explained. GRP78 Glucose-regulated protein-78 (GRP-78), pIRE1 phosphorylated inositol-requiring transmembrane kinase/endoribonuclease1; IRE1 inositol-requiring transmembrane kinase/endoribonuclease1; ATF6 activating transcription factor-6; TRAF2 tumor necrosis factor receptor associated factor2; PERK protein kinase RNA-like endoplasmic reticulum kinase; ASK1 apoptosis signal-regulating kinase; pJNK phosphorylated c-jun-N-terminal kinase; JNK c-jun-N-terminal kinase
